Pathway figure: Metabolic alterations involved in activated cells
Paper: Fibroblast-like synoviocyte metabolism in the pathogenesis of rheumatoid arthritis. Marta F. Bustamante, et al. Arthritis Res Ther. 2017;19:110. PMC5452638, F3
Possible Homo sapiens genes, matched automatically to the figure's text: LPA

Caption: Metabolic alterations involved in activated cells. Activated cells take up large amounts of glucose and glutamine and divert them to the pentose phosphate pathway (PPP) and lipid biosynthesis, respectively. Coupled to increased uptake of glycine, serine, and branched chain amino acids (leucine, isoleucine, and valine), which are required for protein synthesis, this generates sufficient building blocks (nucleic acids, proteins, and membranes) for proliferation. The increased generation of reactive oxygen species requires appropriate levels of antioxidants, most of which originate from the PPP. These metabolic changes generate bioactive metabolites that are secreted, and that also contribute to cell activation. Abbreviations: 3-PG 3-phosphoglycerate, A-KG α-ketoglutarate, CoA coenzyme A, G6P glucose-6-phosphate, LPA lysophosphatidic acid, L-AA L-amino acids, R5P ribose-5-phosphate, S1P sphingosine-1-phosphate, PPP pentose phosphate pathway
